Formaldehyde (part 1 of 3)
Homo sapiens, Comparative Toxicogenomics Database, MeSH D005557

Formaldehyde results in decreased expression of mRNA:
- ABHD11, ABHD14B, ABHD6, ACACA, ACAT2, ACLY, ACSL3, ACSL4, ADCY3, ADGRA3, ADK, ADRB1, AFG2A, AGPAT3, AGPS, AHCY, AHSA2P, AIFM1, AIG1, AK2, AKR1C3, AKT3, ALDH1B1, ALG14, ALKBH5, AMD1, AMMECR1, AMN1, ANAPC13, ANAPC5, ANK2, ANKRD37, ANKRD39, ANLN, ANO10, ANP32A, ANP32E, ANTKMT, AP1S2, APBA1, APEH, APOOL, ARAP2, ARB2A, ARFRP1, ARHGAP11A, ARHGAP15, ARHGAP18, ARHGAP19, ARHGAP5, ARHGDIB, ARID1B, ARL5A, ARL6IP6, ARMC10, ARSB, ARV1, ASMTL, ASPH, ASPM, ATE1, ATG10, ATP5MC1, ATP5MC3, ATP8A1, ATP9B, ATPAF1, AUH, AURKA, AVEN, AZI2, B3GLCT, BABAM2, BAG1, BAGE, BANK1, BARD1, BCCIP, BCHE, BCKDHB, BCKDK, BCLAF1, BDH1, BICD1, BIRC6, BMAL2, BNIP3, BPNT2, BRCC3, BSPRY, BTK, BUB1, BUB1B, PRMT2IP, C15orf61, IL40, C8orf82, CACNB4, CADPS2, CALN1, CALU, CAMK2D, CAMKMT, CAND1, CANX, CARNMT1, CAV1, CBX3, CBX5, CCDC138, CCDC198, CCDC85B, CCNA2, CCNB1, CCND2, CCNF, CCNL1, CCR5, CCSAP, CCT2, CD22, CD300A, CD302, CD47, CD69, CD79A, CDC20, CDC27, CDCA7, CDK14, CDK6, CDK9, XTBD1, CDV3, CELF2, CENPA, CENPE, CENPI, CENPV, CEP128, CERT1, CHCHD10, CHDH, CHEK2, CHL1, CHML, CHST4, CISD1, CKAP4, CLASP2 (PMID 23649840)
- CLCN5, CLEC2D, CMSS1, CNKSR2, CNOT6L, CNOT7, COL5A2, COPS8, COQ2, CORO1A, COX11, COX18, COX5A, CPED1, CPNE3, CPNE4, CPPED1, CPS1, CPSF2, CPSF6, CPT1A, CRACR2A, CREB5, CRLS1, CSK, CSNK2A1, CSTPP1, CTC1, CTNNB1, CUL4B, CUTC, CXCR3, CYB5B, CYP51A1, CYSLTR1, CYTIP, DANCR, DAZAP1, DCAF8, DCXR, DDHD1, DDX18, DDX3Y, DDX46, DENND1A, DENND1B, DEPDC1, DEPDC1B, DESI1, DHCR24, DHCR7, DHFR, DHODH, DHRS11, DIAPH3, DICER1, DIMT1, DIPK1A, DIS3L, DLAT, DLD, DLGAP1, DLGAP5, DMAC2L, DNAI3, DNAJC10, DNASE1L3, DNPH1, DOCK2, DOCK5, DPP4, DPP7, DPP8, DPY19L1, DPY19L3, DPYD, DTD1, DTD2, DUT, DYM, EBP, EBPL, ECE2, ECI2, EEF1E1, EEF2K, EGLN1, EHBP1, EIF1AX, EIF2AK2, EIF2B3, EIF2S3, EIF4E, ELK4, ELOVL6, ELP1, EMILIN1, EML6, ENTPD1, EOMES, EP400, EPB41L5, EPHA3, EPHB1, EPOP, EPS15L1, ERG28, ERGIC1, ERGIC2, ERICH3, ERO1A, ESD, EVI2B, EXOC4, EXOC6, EXOSC2, EXOSC4, FAAP100, FADS1, FAM110B, FAM117B, FAM120A, FAM199X, FAM20B, FAM81A, FANCD2, FAR1, FAR2, FARS2, FASN, FBXL17, FBXL4, FBXO30, FBXO4, FCER2, FCF1, FCRL2, FDFT1, FDPS, FDXACB1, FFAR2, FH, FILIP1, FKBP15, FKBP4, FKTN, FLT1, FPGT, FRY, FTO (PMID 23649840)
- FTSJ1, G2E3, G3BP1, GAREM1, GART, GAS2, GAS2L3, GATM, GBP6, GCLM, GCSH, GEMIN2, GEMIN5, GFM2, GIN1, GK5, GLA, GLCCI1, GLDC, GMDS, GMPPB, GNE, GNG7, GNL3L, GOLM1, GPAT3, GPI, GPR180, GPR63, GRAP2, GRK3, GRPEL1, GRSF1, GTF2E2, GTF2H2, GUCY1A1, H4C4, HACD2, HAUS4, HBB, HBBP1, HBD, HBE1, HDAC4, HDAC8, HEATR1, HEATR3, HEMK2, HGH1, HIBADH, HIPK2, HK2, HMGA1, HMGA2, HMGCR, HMGCS1, HMMR, HNF4G, HNRNPA3, HNRNPC, HNRNPR, HNRNPU, HOMER1, HOOK1, HOOK3, HPDL, HS2ST1, HSH2D, HSPA4, HSPA8, HSPD1, HTR6, HVCN1, IAH1, IDH3A, IDI1, IDS, IFNGR1, IFRD2, IGF2BP3, IGHG1, IGHM, IGKV4-1, IKZF1, IKZF2, IL17RB, IMMP2L, IMP4, IMPA2, INF2, ING5, INSIG1, INSIG2, INTS11, INTS13, INTS7, IPO11, IPO4, IPO5, IQGAP2, IRAK3, ISG20L2, ITGA4, ITGB2, ITGB7, ITPR2, ITPRIPL1, ITSN1, IVD, IVNS1ABP, JCHAIN, JKAMP, KANSL1L, KCMF1, KCNQ5, KCTD15, KCTD3, KDELR2, KIF14, KIF23, KIZ, KLF12, KLHDC4, KLHL14, KLHL23, KLHL29, KNSTRN, KPNA3, KPNB1, KYAT3, LARP1B, LAT2, LBR, LCORL, LDHA, LDHC, LDLR, LDLRAP1, LIG3, LIN28B, LIN7A, LINC03040, LMAN1, LMBR1, LPGAT1, LRBA, LRP8, LRRC59, LRRC8C, LRRFIP1 (PMID 23649840)
- LRRK1, LSM10, LSM5, LSS, LTO1, LY86, LYAR, LYRM4, MACC1, MACROH2A1, MAN1A2, MAN2A1, MANEA, MAP3K7, MAP4, MAPK9, MBP, MCCC2, MCM4, MCRIP2, MCTP1, MCTP2, ME1, ME2, MEF2C, MELTF, METAP2, METRN, METTL9, MFNG, MGLL, MIB1, MIOS, MIPEP, MIX23, MLX, MMAB, MOGS, MPI, MPZL1, MRPL1, MRPL19, MRPL30, MRPL35, MRPL58, MRPS12, MRPS15, MRPS27, MRPS34, MRRF, MRTO4, MS4A1, MSH6, MSI2, MSMO1, MSR1, MSRB1, MTAP, MTDH, MTERF3, MTFR1, MTHFD1L, MTHFD2L, MTMR4, MTR, MTREX, MVD, MVK, MYCBP, MYEF2, MYO1D, MZB1, NAA15, NAA50, NADK2, NAGA, NAP1L1, NAPSB, NARS2, NAT10, NCAPH, NCBP1, NDC1, NDRG3, NDUFAF4, NDUFAF7, NEXN, NFIB, NHLRC2, NIF3L1, NIPSNAP2, NME3, NME4, NNT, NOL7, NOP16, NREP, NRN1, NSDHL, NT5DC2, NTHL1, NTM, NUCKS1, NUDCD1, NUDCD2, NUDT3, NUP88, NUP98, OGFOD3, OMA1, OPA1, OPN3, OR51B4, ORC2, OXCT1, P2RX5, P2RY10, P4HA1, PAICS, PALS2, PAM, PANK3, PAPOLA, PARPBP, PARVB, PCED1B, PCGF2, PCGF5, PCID2, PCNP, PCYT2, PDAP1, PDCD2L, PDE3B, PDE4A, PDHA1, PDIA6, PDK1, PDSS2, PDXK, PDZD8, PEG10, PEMT, PEX2, PEX5L, PFAS, PFKFB4, PFKP, PGAM5, PGK1 (PMID 23649840)
- PGM1, PGP, PHF10, PHKB, PIEZO2, PIF1, PIGK, PIGN, PIP4K2A, PIR, PITPNC1, PKP4, PLCB1, PLCH1, PLEKHA2, PLPPR1, PM20D2, PMPCA, PMS1, PNOC, POFUT4, POLE2, POLR1E, POLR1G, POLR3E, POLR3G, POU2F1, PPA2, PPID, PPIG, PPM1G, PPM1K, PPP1CB, PPP1R14B, PPP2R1B, PPP2R5E, PPP3CA, PPP3CB, PPP4R3B, PPTC7, PRC1, PREP, PRKCB, PRMT3, PRPF38A, PRPS1, PRR11, PSMD1, PSMD11, PSMD12, PSME3, PSMG4, PSRC1, PTGR2, PTGR3, PTK2, PTP4A2, PTPN11, PTPRC, PTPRCAP, PTPRN2, PUS1, PUS7, PUS7L, PVRIG, PWP2, PXYLP1, PYCR3, QKI, QPRT, QRSL1, QSER1, RAB20, RAB27B, RAB33A, RABGAP1L, RABL3, RABL6, RAD51B, RAP1GDS1, RASA3, RBBP4, RBFA, RBM12, RBM7, RCAN2, RCC1, REPS2, RGS13, RHOT1, RIOX2, RITA1, RNASEH2B, RNF145, RNF157, ROCK2, RPL22L1, RPL31, RPL35A, RPL7, RPRD1A, RPS6KB1, RRP7A, RSKR, RSRC1, RWDD1, SACM1L, SAMD13, SAMHD1, SCAMP1, SCAPER, SCD, SCFD2, SCLY, SCMH1, SDF2L1, SDHC, SEC22C, SEC23IP, SEC24D, SEC62, SEC63, SEH1L, SELENOI, SELL, SENP2, SEPHS1, SEPTIN6, SERGEF, SF3B1, SFXN1, SFXN4, SGO2, SGPP2, SIRPB1, SIRPG, SLAIN1, SLC16A1, SLC16A14, SLC16A6, SLC16A9, SLC17A5, SLC17A9, SLC19A1, SLC25A1, SLC25A10, SLC25A43, SLC27A5, SLC29A2, SLC31A1 (PMID 23649840)
- SLC33A2, SLC35F3, SLC35G1, SLC38A5, SLC39A11, SLC39A4, SLC4A7, SLC68A1, SLCO4A1, SLCO4C1, SLK, SLMAP, SMARCA5, SMC6, SMYD3, SNAP23, SNHG10, SNHG3, SNHG4, SNORA21, SNRPD1, SNRPN, SNX25, SPARC, SPART, SPATS2L, SPTLC3, SREBF1, SREK1IP1, SRI, SRP72, SRPK1, SRR, SRSF1, SRSF11, SRSF2, SRXN1, SSB, SSBP2, SSR3, ST6GAL1, ST6GALNAC4, STAMBPL1, STAU2, STC1, STEAP3, STIP1, STK3, STK38L, STS, STX8, STXBP5, SUB1, SUCLG2, SUDS3, SUMO1, SUN1, SUPT3H, SUSD3, SYNCRIP, TACC2, TAF1A, TAF5L, TANGO6, TARBP1, TASOR, TBC1D16, TBC1D22A, TBC1D27P, TBC1D32, TBC1D8B, TBCK, TBL1X, TBL1XR1, TBL3, TCF3, TDP1, TDRD3, TENT5C, TERT, TEX19, TFAM, TFB1M, TGFB1, THADA, THAP4, TIA1, TIAM2, TINAG, TLK1, TLR10, TM9SF3, TMED10, TMED2, TMED5, TMEFF1, TMEM200A, TMEM38A, TMEM50B, TMEM97, TMPO, TMTC1, TMTC2, TMTC4, TMX3, TMX4, TNFRSF13B, TNFRSF17, TNIK, TP63, TPCN1, TPD52, TPK1, TPM3, TPP2, TRAK1, TRIB2, TRIM14, TRIM37, TRIP13, TRNT1, TSC22D1, TSEN2, TSFM, TSR1, TTC17, TTC3, TTC39C, TTC7B, TTLL12, TTLL4, U2SURP, UAP1, UBAP2L, UBE2G1, UBE2J1, UBE2K, UBE2L3, UBE2R2, UBE3D, UBXN2B, UCHL5, UCKL1, UNC13C, UQCC2, UQCRC2, USO1, USP13, USP14, USP25 (PMID 23649840)
- USP28, USP3, USP45, USP7, USP9Y, UST, UTP18, VANGL1, VCF2, VDAC1, VEZT, VKORC1L1, VPS13A, VPS13B, VPS54, WARS2, WDFY4, WDR3, WDR33, WDR36, WDR4, WDR72, WDR76, WDR77, WIPI1, WNT10A, WSB1, WWOX, XIRP2, XPO4, XRCC4, XXYLT1, YWHAE, ZBTB18, ZC3H13, ZC3HAV1L, ZDHHC2, ZMYM2, ZMYM4, ZNF146, ZNF395, ZNF589, ZNF804A, ZNHIT6, ZRANB3, ZSCAN5A (PMID 23649840)
- ABCA11P, ABHD17B, ABHD17C, ADAT2, ADNP, ADNP2, ADORA2B, AFF4, AFG2B, AFG3L1P, AGO2, AGPAT5, AHCTF1, AKAP10, AKAP9, AMBRA1, ANKRD12, ANKRD46, ANKRD50, APC, AREG, ARHGAP12, ARHGAP21, ARHGEF28, ARHGEF3, ARID1A, ARID2, ARID4A, ARID4B, ARMC8, ASB13, ASB7, ASH1L, ATAD2B, ATXN1L, ATXN7, AUNIP, AUTS2, BAG4, BAG5, BBS12, BCAR3, BCL11A, BCL3, BCOR, BDKRB2, BNC1, BORA, BRD1, BRD8, BRWD1, BTBD7, BUD13, C1orf174, C21orf91, C2orf42, TSLIG2, C2orf69, C3orf38, C7orf25, C8orf48, C8orf58, CALD1, CASP8AP2, CBFA2T2, CCDC12, CCDC186, CCDC51, CCDC8, CCNJ, CD44, CDC42EP2, CDK13, CDK5R1, CDYL, CEBPD, CEMIP2, CENPC, CENPL, CEP350, CEP85L, CFL2, CHAMP1, CHD1, CHD1L, CHD7, CHD9, CHIC1, CHST15, CHSY1, CLINT1, CLIP1, CLK2, CLK4, CMTR2, CNEP1R1, CNKSR3, CNOT2, CNOT4, COA1, COA7, COIL, COX15, CREB1, CREBBP, CREBZF, CROCCP2, CSF3, CSNK1G1, CSPP1, CSTF1, CTCF, CWC22, CYP1B1, DBF4, DCLRE1B, DCP1A, DCP1B, DDIT4, DDX20, DDX28, DENND2C, DIDO1, DKK1, DLC1, DLG1, DNAAF2, DNAJC27, DOK7, DST, DUSP4, DYRK1A, DYRK2, E2F3, E2F5, E2F6, EDRF1, EFNA4, EFNB2, EID2B, EIF2AK3, EIF3B, EIF4ENIF1, ELF2, EMSY, ENTPD7, EPC2, ERCC6, ESCO1, ESF1 (PMID 20655997)
- EXOC8, EXT1, FADD, FAM193A, MIMS1, FAM217B, FAM222B, FANCF, FARSB, FASTKD3, FASTKD5, FBXL5, FBXO11, FBXO31, FBXO34, FBXO46, FBXO9, FBXW7, FEM1B, FERMT2, FGD4, FHIP2A, FIGN, FJX1, FNBP4, FNIP2, FOXE1, FOXO1, FRMD4A, FRS2, FSAF1, FSD1L, FUT4, G0S2, GATA6, GCNT2, GEMIN4, GJC1, GLMN, GNA13, GNL3, GPATCH1, GPBP1, GPCPD1, GRAMD2B, GRHL3, GSPT1, GSPT2, GTF2E1, GTF3A, GUSBP1, GXYLT1, HIC2, HILPDA, HIVEP1, HIVEP2, HJURP, HMGXB4, HNRNPA2B1, HNRNPD, HNRNPDL, HS3ST1, HS3ST3B1, HSD17B1, HYCC2, HYLS1, ID1, IFFO2, IFRD1, IFT70B, IL1R1, IMP3, ING2, INO80D, INTS6, IPPK, IREB2, IRF2BP2, IRF2BPL, IRS1, IRX3, JADE1, JARID2, JMJD1C, KANK1, KANSL2, KAT14, KAT6A, KAT6B, KAZN, KBTBD6, KBTBD7, KCTD20, KCTD21, KCTD6, KDM6A, KICS2, KIF13A, KIF2A, KIN, KLF3, KLF7, KMT2E, KMT5B, KNOP1, KTI12, LAMA3, LCMT2, LINS1, LIPT1, LONRF1, LRCH3, LRIG2, LRIG3, LRP6, LRPPRC, LTV1, MACIR, MALAT1, MAML2, MAP3K1, MAP3K4, MAP3K9, MAP4K3, MAP4K4, MARS2, MAST4, MAT2A, MBIP, MBLAC2, MBTD1, MCPH1, MDH1, MDN1, MECOM, MED13L, MED17, MED23, MED26, MEIS1, METTL16, METTL18, MICAL2, MIDEAS, MIER3, MIR17HG, MLLT10, MMAA, MN1, MORC3 (PMID 20655997)
- MRM2, MRTFA, MSL1, MSL2, MTERF1, MTF1, MTF2, MTPAP, MTRFR, MYC, MYO1B, MYOF, N4BP1, NAA16, NAA25, NABP1, NACA, NACC2, NANP, NAPB, NAV3, NBPF1, NBPF10, NCOA6, NFX1, NFXL1, NFYA, NHS, NKAPD1, NKIRAS1, NLK, NOM1, NPAT, NPIPB7, NRDC, NRDE2, NRF1, NRIP1, NSMCE4A, NUAK2, NUFIP1, NUFIP2, NUMB, NUP153, NXT1, OBI1, OXSM, PALB2, PANK1, PAPOLG, PARS2, PATJ, PAXBP1, PAXIP1, PCNX1, PDE4B, PDE4D, PDIK1L, PDP2, PELO, PER2, PGAP1, PGBD3, PHACTR3, PHACTR4, PHAF1, PHC2, PHF12, PHF13, PHF23, PHLPP2, PIAS1, PIK3C2A, PIK3R1, PIK3R3, PLAG1, PNISR, POGK, POLR1B, POLR1C, POLR3B, PPAN, PPARGC1B, PPM1D, PPP1R15B, PPP1R3D, PPP2R2A, PPP4R2, PPRC1, PRAG1, PRDM4, PRICKLE1, PRKAA1, PRMT6, PROSER2, PRP4K, PRR14L, PSMG1, PTCH1, PTPN13, PTPRE, PTPRF, PTPRK, PUM1, PUM2, PWWP2A, RAB3GAP2, RAI1, RAPGEF2, RAPGEF6, RASA2, RASSF9, RBAK, RBM12B, RBM15, RBM39, RBM48, RBM6, RCHY1, RDH14, REL, RESF1, REV1, RFX7, RFXAP, RGMB, RGPD5, RHOBTB1, RIF1, RIMKLB, RIOK1, RIOX1, RIPK4, RLF, RLIM, RNF146, RNF19A, RNF38, RNF4, RPL17, RPL37A, RPL5, RPP38, RPUSD2, RREB1, RRS1, RSBN1, RSBN1L, RTL10, RUFY2 (PMID 20655997)
- RUNDC1, S100A10, S1PR5, SAMTOR, SART3, SASS6, SCAF4, SCAF8, SDHAF1, SDHAP2, SEC24B, SERTAD2, SESN1, SETD1B, SETD2, SETD5, SGMS2, SH3RF1, SHLD2, SIAH1, SIN3A, SIX2, SKP2, SLC20A1, SLC25A36, SLC25A44, SLFN12, SMAD7, SMIM3, SNAPC4, SNRK, SNRPA1, SNX4, SOCS5, SOCS6, SOCS7, SOS1, SOX2, SOX7, SP8, SPRED2, SPRY1, SPRY2, SPSB1, SPSB2, SQLE, SRSF8, SSH2, ST6GALNAC5, STIL, STK35, SYBU, SYMPK, SYNJ1, SYNRG, TADA1, TADA2B, TAF11, TAF3, TAF4, TAF5, TANC1, TASOR2, TBC1D12, TBC1D20, TBCCD1, TBK1, TCF12, TCF7L1, TCF7L2, TDG, TERF2, TET2, TET3, TGS1, THBD, THSD1, TIFA, TIGD2, TIPARP, TJP2, TLK2, TM2D3, TMCC1, TMCC3, TMEM177, TNC, TNRC6A, TOGARAM1, TRAF6, TRAPPC10, TRAPPC13, TRIM13, TRIM32, TRPS1, TSC22D2, TSHZ1, TSHZ3, TUBD1, TUSC1, TYW2, UBTD2, URB2, URI1, USP34, USP38, USP42, USP6NL, USPL1, UTP15, UTP23, VCPIP1, VEZF1, VPS13C, WAC, WAPL, WDR20, WDR37, WDR5B, WDR89, WWC1, XRCC5, ZBED5, ZBTB1, ZBTB14, ZBTB2, ZBTB24, ZBTB26, ZBTB3, ZBTB34, ZBTB6, ZC3H4, ZCCHC14, ZCCHC2, ZEB1, ZFAND6, ZFP1, ZFP30, ZFP69, ZFP82, ZFPM2, ZFX, ZFY, ZFYVE16, ZHX2, ZKSCAN4, ZKSCAN7, ZMYM6, ZMYND19, ZMYND8 (PMID 20655997)
- ZNF101, ZNF107, ZNF112, ZNF12, ZNF134, ZNF138, ZNF14, ZNF148, ZNF180, ZNF182, ZNF184, ZNF195, ZNF20, ZNF200, ZNF202, ZNF207, ZNF217, ZNF224, ZNF226, ZNF227, ZNF230, ZNF232, ZNF253, ZNF264, ZNF267, ZNF273, ZNF280B, ZNF280D, ZNF283, ZNF286A, ZNF292, ZNF322, ZNF329, ZNF343, ZNF35, ZNF354A, ZNF398, ZNF420, ZNF43, ZNF430, ZNF436, ZNF443, ZNF45, ZNF485, ZNF506, ZNF518B, ZNF526, ZNF529, ZNF555, ZNF557, ZNF561, ZNF564, ZNF565, ZNF567, ZNF569, ZNF57, ZNF571, ZNF614, ZNF623, ZNF624, ZNF627, ZNF639, ZNF644, ZNF649, ZNF652, ZNF654, ZNF658, ZNF670, ZNF675, ZNF680, ZNF7, ZNF700, ZNF746, ZNF764, ZNF766, ZNF776, ZNF786, ZNF79, ZNF823, ZNF85, ZNF91, ZNF92, ZNRF3, ZRANB1 (PMID 20655997)
- AFF3, AKAP4, ALPI, ANKRD44, APBB1IP, ARL10, ATP13A4, ATP2C2, ATP4B, B3GALNT2, BARX1-DT, BKGD, BPIFB6, C2CD4A, C9orf85, CAPZB, CCDC30, CDHR1, CELSR1, CFLAR, CLEC12A, CLEC4C, CLEC7A, CLN6, CNGB1, CNTFR, COL13A1, CPN2, CYP3A43, DCLK3, DCT, DIO3OS, DYNC1H1, ELAPOR1, FAAP20, FAM170B, FBXL8, FBXO16, FETUB, FSHR, FSIP2, FUT3, GALNT15, GALNT18, GIT2, GPR18, GSTCD, GYPE, HCN4, HIVEP3, HMX1, HOXA-AS3, IGHD, KCNB1, KCNIP1, KCNJ18, KIZ-AS1, KLHL6, KLK7, KRABD2, LERFS, LINC00919, LINC01004, LINC01169, LINC01224, LINC01242, LINC01514, LINC01686, LINC01970, LINC02114, LINC02232, LINC02352, LPA, LRRC4C, LSAMP, MAGI2-AS3, MED12, MED28, MEI1, MROH7, MXRA8, NEK4, NFYC-AS1, NOTCH4, NPAS3, NUMA1, ODF1, OFCC1, OTX2-AS1, PLEKHG2, PLEKHH3, PNMT, PPP1R3C, PPP3R2, PRKAR1B-AS1, PRND, PTOV1-AS2, RBM26, RCVRN, RHOJ, RORC, SDCBP2-AS1, SEZ6L, SH2D3C, SH3GLB2, MTREX, SLC22A23, SLC25A34, SLC60A1, SLC6A4, SLX4, SMLR1, SNORD116-4, SNORD8, SPEF2, SPPL2B, SREK1, SSX1, STAP1, TAB3, TBX5, TCERG1L, TCP10L, TESPA1, VPS53, XPNPEP3, ZNF451-AS1, ZNF493, ZNF507, ZNF709, ZSWIM8 (PMID 27905399)
- ANGPTL4, ANKRD1, BST2, CACNA2D4, CCL5, CCND1, CDKN1A, CEACAM1, CHMP4C, CLCA2, CMBL, CSF2, CXCL11, CYP11A1, CYP4F3, DCLK1, ENC1, ESM1, ETV4, FAM13C, FGF5, FOSL1, GABBR2, GBP5, GDF15, GNGT2, GPR3, GPR87, H19, IFI27, IFI44, IFI44L, IFI6, IFIT2, IFIT3, IL11, IL24, INPP5D, INSYN2B, ISG15, KISS1, KLHDC7B, KLHL30, KRT6B, KRT81, KRTAP2-1, KRTAP2-2, KRTAP2-3, KRTAP2-4, LAMB3, LAPTM5, LCE1C, LGALS9C, LINC00707, LINC00941, LINC-PINT, MARCHF4, MIR100HG, MMP1, MMP3, MPP4, MUC2, MX1, MX2, MYEOV, NCF2, NECTIN4, NLRP3, NSG1, NT5E, OAS1, OAS2, OASL, OSCAR, PADI3, PADI4, PDE2A, PDE4C, PHLDA1, POU2F2, PTPRR, RGS4, ROBO4, RSAD2, SCG5, SEMA7A, SERPINB2, SERPINB5, SERPINB7, SH2D2A, SH2D5, SLAMF7, SLC52A1, SNAI2, SOCS2, SOX9, SPATA18, SPRY4, SULF2, TGFA, TGM2, TIE1, TMEM158, TP53I3, UNC13A, VGF, VSTM1, WNT7B, WTAPP1 (PMID 28937961)
- MIR100, MIR101, MIR106A, MIR106B, MIR107, MIR10A, MIR10B, MIR125A, MIR126, MIR130A, MIR130B, MIR137, MIR140, MIR148B, MIR151A, MIR152, MIR15A, MIR15B, MIR16-2, MIR17, MIR181A1, MIR181B1, MIR181D, MIR182, MIR185, MIR186, MIR18A, MIR192, MIR19A, MIR20A, MIR20B, MIR21, MIR215, MIR224, MIR23A, MIR23B, MIR24-1, MIR25, MIR26A1, MIR26B, MIR27A, MIR27B, MIR28, MIR29B, MIR301A, MIR3074, MIR324, MIR330, MIR331, MIR33A, MIR34A, MIR34B, MIR361, MIR362, MIR374B, MIR424, MIR425, MIR450A1, MIR452, MIR454, MIR485, MIR501, MIR509, MIR532, MIR550, MIR582, MIR590, MIR650, MIR652, MIR660, MIR93, MIR98, MIR99A, MIRLET7B, MIRLET7C, MIRLET7D, MIRLET7E, MIRLET7F, MIRLET7G, MIRLET7I (PMID 21147603)
- A4GALT, AKR1B10, ALDH3A1, ANKRD2, ARHGEF26, ATP6V1G2, CALHM6, CAPS2, CCDC71, CD36, CFAP73, CHP2, CHST12, CLDN8, CLEC2B, DAPL1, DEPTOR, DUSP19, EDN1, EML2-AS1, FCHSD2, FOXP2, FTCDNL1, GAS1, GBP2, GGNBP2, GLUL, HOXA-AS2, HSD17B6, HSPA1A, ID3, IFT74, IL33, KLRG2, LINC00968, LUC7L, MAP7D2, MCMDC2, METTL8, MITF, MORC2, MTA3, MYCL, NAP1L5, NDUFB2, PDXP, PEG3, PLLP, PYHIN1, RASSF10, RIOK2, RNA45SN4, RPL15, RPS4XP3, SAA1, SALL2, SIK1, SLC16A7, SLC25A4, SLC2A5, SLITRK5, SMAD5-AS1, SMIM10L1, SPATA13, STXBP6, THEM6, THNSL1, TIRAP, TMEM201, TMEM218, TNFSF11, TPT1P8, TRA2B, WNT4, ZXDC (PMID 27664576)
- ARHGAP24, BAZ2B, BNC2, CPEB3, EIF5, GLI2, JAZF1, MAP3K5, PLCL2, PRKCE, ROR1, SATB2, SETBP1, SIPA1L2, STARD13, ZNF236 (PMID 23416264)
- ACAN, ACTC1, ATOH8, CBLB, DDAH1, HAS2, NFATC1, NFKB1, PAPPA, RABGAP1, SPEN, TNFAIP2, VCAM1, ZMIZ1 (PMID 17938736)
- IFNG, IL10, MAF, TBX21, TXK (PMID 18849615)
- DNMT3A, DNMT3B (PMID 21745553)
- CTBP1 (PMID 22723965)
- DDAH2 (PMID 24140967)
- IL1B (PMID 29594315)
- PRDX2 (PMID 20347000)

Formaldehyde results in increased expression of mRNA:
- AAK1, AAMDC, ABCA12, ABCC5, ABCD3, ABCF2, ABHD12, ABHD15, ABHD2, ABHD3, ABHD4, ABHD5, ABI3BP, ABITRAM, ABTB2, ACAP2, ACKR1, ACKR3, ACTA2, ACVR2B, ADAMDEC1, ADGRF4, ADGRG1, ADH4, ADIPOR1, ADO, ADRM1, AEN, AFDN, AFF4, AGBL3, AGTRAP, AIM2, AKAP8L, AKAP9, AKIRIN2, AKR1D1, ALDH1A3, ALDH8A1, ALG9, ALMS1, ALPK2, AMOTL1, AMZ2P1, ANAPC16, ANKRA2, ANKRD13C-DT, ANKRD28, ANKRD29, ANO3, ANTXR1, ANXA1, ANXA4, AOC2, AOC3, APAF1, APOBEC3B, APOBEC3C, APOBEC3G, APOD, APOL6, APOLD1, AQP9, ARAP1, ARHGAP26, ARHGEF39, ARHGEF6, ARID5B, ARIH2OS, ARK2N, ARL8B, ARPP19, ASAP1, ASB9, ASCC3, ASH1L, ASPA, ASTN2, ASXL1, ATG12, ATP1A1, ATP1B1, ATP2B4, ATP6AP2, ATP6V0D1, ATP6V0E1, ATP6V1C1, ATP6V1H, ATP8B1, ATP8B2, ATXN3, B3GNT5, BACE2, BAIAP2L1, BASP1, BAX, BBC3, BBIP1, BBS1, BBS10, BBS12, BBS4, BBS7, BBS9, BCAS4, BCAT1, BCL10, BCL2L11, BDNF, BIRC2, BKGD, BLCAP, BLNK, BLOC1S2, BLVRA, BLVRB, BMP2, BMP2K, BORCS7, BPGM, BRAF, BRD7P3, BRD8, BRMS1L, BROX, BSDC1, BTBD10, BTG4, BTN2A1, BTN2A2, LYLDT1, C12orf57, C12orf76, C18orf32, C1orf162, C1S, C3orf38, C6orf52, C6orf58, C9orf152, C9orf85, CALD1, CAMTA1, CAPG, CAPN7, CARD16, CARMIL1, CARS2, CASP1, CASP6 (PMID 23649840)
- CAST, CASZ1, CATSPERD, CC2D2A, CCDC121, CCDC136, CCDC15, CCDC152, CCDC174, CCDC186, CCDC28A, CCDC34, CCDC68, CCDC80, CCDC82, CCDC85A, CCDC88C, CCDC90B, CCDC92, CCL19, CCL20, CCL22, CCL5, CCND3, CCNG2, CCNK, CCP110, CCPG1, CCR7, CD109, CD164, CD2, CD200, CD274, CD40, CD44, CD70, CD80, CD82, CD83, CD86, CDC42, CDC42EP3, CDC42EP4, CDH1, CDIP1, CDK13, CDK2AP2, CDKL3, CDKN2AIP, CDKN2D, CDS2, CEACAM1, CEBPB, CEL, CELSR2, CEMIP2, CENATAC, CENPQ, CENPU, CEP120, CEP19, CEP76, CEP85L, CEP95, CERS5, CES5A, CETP, CFAP107, CFAP58, CFAP96, CFLAR, CGGBP1, CGRRF1, CHCHD7, CHIC2, CHM, CHMP5, CHRNA6, CHST15, CHST3, CHST7, CHST9, CILK1, CLCA2, CLDN12, CLEC7A, CLGN, CLIC2, CLN5, CLN8, CLP1, CMBL, CNEP1R1, CNIH4, CNNM2, COA1, COL2A1, COLCA1, COQ8A, CPEB2, CPEB4, CPT2, CPXCR1, CRBN, CREB3L4, CREBL2, CREBRF, CRIPT, CROT, CRYBG2, CSF1, CSF2RB, CSNK1G1, CSRNP1, CSRNP2, CST3, CST4, CSTA, CSTB, CTNND1, CTSV, CTTNBP2NL, CUL9, CXCL10, CXCL11, CXCL9, CXCR2, CYB5R1, CYFIP2, CYLC1, CYLD, CYP4F12, CYP4F2, CYP4F3, CYSRT1, DBR1, DBT, DCP1B, DCTN5, DCUN1D3, DDB2, DDIT3, DDO, DDR1, DDX50, DDX59, DEDD2, DENND1C, DENND4C (PMID 23649840)
- DENND5A, DEPP1, DHRS2, DISP1, DLG5, DLGAP4, DMD, DNAI2, DNAJB2, DNAJC22, DNAJC5, DNAJC6, DNAL4, DNASE1, DOCK9, DOK4, DOP1A, DORIP1, DQX1, DRAM1, DRAXIN, DSE, DSG3, DTWD1, DTX3L, DTX4, DUSP10, DUSP11, DUSP13B, DUSP14, DUSP4, DYDC2, DYNC2I2, DZANK1, E2F3, E2F7, E2F8, EAF1, EAF2, EAPP, ECM2, EED, EEIG1, EFCAB7, EFHC1, EHD1, EHF, EI24, EID2B, EIF2AK4, EIF4A2, EIF4G3, ELF3, ELK3, ENC1, ENKD1, ENPP2, EPC2, EPG5, EPPK1, EPS15, EPS8, EPS8L2, EPSTI1, ERAP2, ERI2, ERV3-2, ETV6, ETV7, EVC, EXOC3, EZH2, F11R, F2R, F8, FAAP24, FABP6, FAM111A, FAM13B, FAM13C, FAM161B, FAM174A, ZBED11, ZBED8, FAM218A, FAM27D1, FAM50A, TSLIG3C, FAS, FAT3, FBXO22, FBXO42, FBXO8, FBXO9, FBXW12, FBXW7, FCRLA, FDX2, FDXR, FEM1C, FEZ1, FGD3, FGFR1, FHL2, FITM2, FKSG49, FN1, FNBP1L, FNIP2, FNTB, FOSL2, FOXP1, FRG1, FRG1BP, FRMD3, FRMD6, FRMD8, FRS2, FUCA1, GAB1, GABARAP, GABBR2, GABRA5, GABRP, GALNT10, GALNT2, GALR2, GASK1B, GATAD1, GBP2, GBP3, GCC2, GCH1, GCHFR, GCNA, GCSAM, GDAP1, GDF15, GGT1, GIGYF2, GINS4, GIT2, GLIPR1, GLMP, GLTP, GM2A, GMNN, GNA15, GNG4, GNS (PMID 23649840)
- GOLGA4, GOLGB1, GOLT1B, GPATCH2, GPATCH2L, GPNMB, GPR132, GPR137B, GPR19, GPR55, GPR87, GPRASP3, GPX1, GPX7, GRHL3, GRN, GSAP, GSDME, GSK3B, GSS, GTF2B, GUSBP14, GXYLT1, H1-10, H2AC11, H2AC6, H2BC10, H2BC12, H2BC12L, H2BC3, H2BC4, H2BC5, H2BC6, H2BC7, H3C6, HAUS2, HBP1, HECA, HELLS, HELQ, HERPUD2, HEXIM1, HGSNAT, HHAT, HINFP, HINT3, HIPK3, HLF, HMGCL, HOXA1, HOXC6, HRAS, HSCB, HSD17B12, HSDL2, HSPBAP1, ICAM4, ICE2, ICOSLG, IER3, IER5L, IFI16, IFIH1, IFIT2, IFIT3, IFNG, IFRD1, IFT20, IFT22, IFT25, IFT43, IFT46, IGDCC4, IGF1R, IKBIP, IL10RA, IL12RB1, IL13RA1, IL15, IL1R1, IL1R2, IL21R, IL22RA1, IL36G, IL4R, IL6, IL6ST, IL7R, ILDR1, INHBE, INPP1, INSM1, INTU, IP6K2, IRAG2, IRAK2, IRF1, IRF7, IRF9, IRS2, ISCU, ISG15, ITFG1, ITGAM, ITGAV, ITGB8, ITM2A, ITPKC, ITPR1, ITPRIPL2, IVL, JAG1, JMY, AJUBA, KAT2B, KBTBD6, KCNJ15, KCNJ2, KCP, KDM6A, KEL, KIF1B, KIF3B, KLF10, KLHDC2, KLHL15, KLHL24, KLHL28, KLK2, KMT2A, KMT5B, KPNA1, KRCC1, KRT17, KRT7, KRTAP19-1, KSR1, L3MBTL1, LAIR2, LAMP1, LAMP3, LAMTOR3, LAPTM5, LATS2, LCAT, LCE1B, LCE1E, LCN15, LCOR, LDB1 (PMID 23649840)
- LDLRAD4, LEPROT, LIF, LIMK2, LIN37, LINC01588, LITAF, LMBRD2, LMNA, LNPEP, LNX2, LPXN, LRCH2, LRIF1, LRP10, LRRC40, LRRC57, LSMEM1, LSR, LTB4R, LXN, LY96, LYZL4, MACO1, MAD1L1, MAEL, MAGED2, MAK, MAML3, MAP1LC3B, MAP2K7, MAP3K12, MAP3K2, MAP4K4, MAP7D2, MAPK1, MAPKAP1, MARCHF8, MARCKSL1, MBD6, MCC, MCOLN1, MDFIC, SAXO6, MED10, MED19, MED23, MED26, MEIG1, MEST, METTL22, MFGE8, MFSD1, MGARP, MGME1, MIB2, MICA, MICAL2, MICALL1, MICALL2, MICB, MIGA1, MINDY1, MINDY3, MKLN1, MLF2, MMD, MMP8, MOG, MON2, MORC3, MORN2, MOSMO, MOSPD1, MR1, MTHFSD, MTNAP1, MTO1, MUC19, MUC5AC, MVP, MXI1, MYBL1, MYO5A, MYO6, N4BP2, N4BP2L1, N4BP2L2, NAA38, NADSYN1, NAGK, NAT1, NBEAP1, NBPF1, NBR1, NCEH1, NCF2, NCOA4, NCR3LG1, MT-ND6, NDUFS8, NECAP2, NECTIN4, NEDD1, NEDD9, NEMP1, NEURL1B, NEURL3, NFYC, NHLRC3, NHS, NID1, NINJ1, NLGN4X, NLN, NLRC3, NLRX1, NME7, NOPCHAP1, NOTCH1, NOTCH2NLA, NPC2, NPHP3, NPIPB15, NPL, NR1D2, NR3C1, NR5A2, NSD1, NT5DC4, NT5E, NTPCR, NUB1, NUDT4, NUPR1, OARD1, OCIAD1, OGA, OGFRL1, OPHN1, OPTN, ORAI3, OSBPL3, OSCP1, OSER1, OSTM1, OTP, OTUD1, PABIR3, PABPC1L (PMID 23649840)
